Triclosan (part 3 of 3)
Homo sapiens, Comparative Toxicogenomics Database, MeSH D014260

- [Glycochenodeoxycholic Acid co-treated with Deoxycholic Acid co-treated with Chenodeoxycholic Acid co-treated with Glycodeoxycholic Acid co-treated with Glycocholic Acid co-treated with Triclosan] results in decreased expression of NR1I3 mRNA (PMID 33819548)
- Triclosan binds to and results in decreased activity of NR1I3 protein alternative form (PMID 23899473)
- Triclosan binds to and results in increased activity of NR1I3 protein alternative form (PMID 23899473)
- [Triclosan co-treated with Glycochenodeoxycholic Acid co-treated with Deoxycholic Acid co-treated with Chenodeoxycholic Acid co-treated with Glycodeoxycholic Acid co-treated with Glycocholic Acid] results in increased expression of OAS1 mRNA (PMID 34589561)
- [Triclosan co-treated with Glycochenodeoxycholic Acid co-treated with Deoxycholic Acid co-treated with Chenodeoxycholic Acid co-treated with Glycodeoxycholic Acid co-treated with Glycocholic Acid] results in increased expression of OAS2 mRNA (PMID 34589561)
- [Triclosan co-treated with Glycochenodeoxycholic Acid co-treated with Deoxycholic Acid co-treated with Chenodeoxycholic Acid co-treated with Glycodeoxycholic Acid co-treated with Glycocholic Acid] results in increased expression of OASL mRNA (PMID 34589561)
- [Triclosan co-treated with Glycochenodeoxycholic Acid co-treated with Deoxycholic Acid co-treated with Chenodeoxycholic Acid co-treated with Glycodeoxycholic Acid co-treated with Glycocholic Acid] results in decreased expression of OTC mRNA (PMID 34589561)
- [Triclosan co-treated with Glycochenodeoxycholic Acid co-treated with Deoxycholic Acid co-treated with Chenodeoxycholic Acid co-treated with Glycodeoxycholic Acid co-treated with Glycocholic Acid] results in decreased expression of PCK1 mRNA (PMID 34589561)
- [Triclosan co-treated with Glycochenodeoxycholic Acid co-treated with Deoxycholic Acid co-treated with Chenodeoxycholic Acid co-treated with Glycodeoxycholic Acid co-treated with Glycocholic Acid] results in decreased expression of PGLYRP2 mRNA (PMID 34589561)
- [Glycochenodeoxycholic Acid co-treated with Deoxycholic Acid co-treated with Chenodeoxycholic Acid co-treated with Glycodeoxycholic Acid co-treated with Glycocholic Acid co-treated with Triclosan] results in decreased expression of PIK3C2A mRNA (PMID 33819548)
- [Glycochenodeoxycholic Acid co-treated with Deoxycholic Acid co-treated with Chenodeoxycholic Acid co-treated with Glycodeoxycholic Acid co-treated with Glycocholic Acid co-treated with Triclosan] results in decreased expression of PIK3C2G mRNA (PMID 33819548)
- [Glycochenodeoxycholic Acid co-treated with Deoxycholic Acid co-treated with Chenodeoxycholic Acid co-treated with Glycodeoxycholic Acid co-treated with Glycocholic Acid co-treated with Triclosan] results in increased expression of PIK3R3 mRNA (PMID 33819548)
- [Triclosan co-treated with Glycochenodeoxycholic Acid co-treated with Deoxycholic Acid co-treated with Chenodeoxycholic Acid co-treated with Glycodeoxycholic Acid co-treated with Glycocholic Acid] results in decreased expression of PIPOX mRNA (PMID 34589561)
- [Triclosan co-treated with Glycochenodeoxycholic Acid co-treated with Deoxycholic Acid co-treated with Chenodeoxycholic Acid co-treated with Glycodeoxycholic Acid co-treated with Glycocholic Acid] results in decreased expression of PKLR mRNA (PMID 34589561)
- Triclosan inhibits the reaction [TNF protein results in increased activity of PLAU protein] (PMID 19874453)
- Triclosan inhibits the reaction [TNF protein results in increased expression of PLAU mRNA] (PMID 19874453)
- Triclosan inhibits the reaction [TNF protein results in increased expression of PLAU protein] (PMID 19874453)
- Triclosan inhibits the reaction [TNF protein results in increased metabolism of PLG protein] (PMID 19874453)
- Triclosan binds to and results in increased activity of PPARG protein (PMID 33049310)
- [Triclosan co-treated with Glycochenodeoxycholic Acid co-treated with Deoxycholic Acid co-treated with Chenodeoxycholic Acid co-treated with Glycodeoxycholic Acid co-treated with Glycocholic Acid] results in decreased expression of PPP1R1A mRNA (PMID 34589561)
- [Glycochenodeoxycholic Acid co-treated with Deoxycholic Acid co-treated with Chenodeoxycholic Acid co-treated with Glycodeoxycholic Acid co-treated with Glycocholic Acid co-treated with Triclosan] results in increased expression of PRKD3 mRNA (PMID 33819548)
- Progesterone promotes the reaction [Triclosan results in increased secretion of PRL protein] (PMID 26604029)
- Triclosan inhibits the reaction [TNF protein results in increased expression of PTGES mRNA] (PMID 15642051)
- Triclosan inhibits the reaction [TNF protein results in increased expression of PTGES protein] (PMID 15642051)
- [Triclosan co-treated with Cetylpyridinium] inhibits the reaction [TNF protein results in increased expression of PTGS2 mRNA] (PMID 16253096)
- Triclosan inhibits the reaction [TNF protein results in increased expression of PTGS2 mRNA] (PMID 16253096)
- [Triclosan co-treated with Cetylpyridinium] results in decreased phosphorylation of RELA protein (PMID 16253096)
- [Triclosan co-treated with Glycochenodeoxycholic Acid co-treated with Deoxycholic Acid co-treated with Chenodeoxycholic Acid co-treated with Glycodeoxycholic Acid co-treated with Glycocholic Acid] results in increased expression of RSAD2 mRNA (PMID 34589561)
- Triclosan promotes the reaction [Ryanodine binds to RYR1 protein] (PMID 18795164)
- [Glycochenodeoxycholic Acid co-treated with Deoxycholic Acid co-treated with Chenodeoxycholic Acid co-treated with Glycodeoxycholic Acid co-treated with Glycocholic Acid co-treated with Triclosan] results in increased expression of SERPINE1 mRNA (PMID 33819548)
- [Glycochenodeoxycholic Acid co-treated with Deoxycholic Acid co-treated with Chenodeoxycholic Acid co-treated with Glycodeoxycholic Acid co-treated with Glycocholic Acid co-treated with Triclosan] results in decreased expression of SLC10A1 mRNA (PMID 33819548)
- [Triclosan co-treated with Glycochenodeoxycholic Acid co-treated with Deoxycholic Acid co-treated with Chenodeoxycholic Acid co-treated with Glycodeoxycholic Acid co-treated with Glycocholic Acid] results in decreased expression of SLC22A1 mRNA (PMID 34589561)
- Triclosan inhibits the reaction [SLC22A11 protein results in increased uptake of Thyroxine] (PMID 38761188)
- [Triclosan co-treated with Glycochenodeoxycholic Acid co-treated with Deoxycholic Acid co-treated with Chenodeoxycholic Acid co-treated with Glycodeoxycholic Acid co-treated with Glycocholic Acid] results in increased expression of SLC51A mRNA (PMID 34589561)
- [Triclosan co-treated with Glycochenodeoxycholic Acid co-treated with Deoxycholic Acid co-treated with Chenodeoxycholic Acid co-treated with Glycodeoxycholic Acid co-treated with Glycocholic Acid] results in increased expression of SLC51B mRNA (PMID 34589561)
- [Glycochenodeoxycholic Acid co-treated with Deoxycholic Acid co-treated with Chenodeoxycholic Acid co-treated with Glycodeoxycholic Acid co-treated with Glycocholic Acid co-treated with Triclosan] results in decreased expression of SLCO1B1 mRNA (PMID 33819548)
- 3,3'-diindolylmethane inhibits the reaction [Triclosan results in increased expression of SNAI1 protein] (PMID 28844962)
- Fulvestrant inhibits the reaction [Triclosan results in increased expression of SNAI1 protein] (PMID 28844962)
- 3,3'-diindolylmethane inhibits the reaction [Triclosan results in increased expression of SNAI2 protein] (PMID 28844962)
- Fulvestrant inhibits the reaction [Triclosan results in increased expression of SNAI2 protein] (PMID 28844962)
- plerixafor inhibits the reaction [Triclosan results in increased expression of SNAI2 protein] (PMID 28844962)
- [SNX25 gene SNP affects the susceptibility to [Endocrine Disruptors results in increased abundance of Triclosan]] which affects the abundance of 8-Hydroxy-2'-Deoxyguanosine (PMID 34619205)
- [Glycochenodeoxycholic Acid co-treated with Deoxycholic Acid co-treated with Chenodeoxycholic Acid co-treated with Glycodeoxycholic Acid co-treated with Glycocholic Acid co-treated with Triclosan] results in increased expression of SOD2 mRNA (PMID 33819548)
- [Triclosan co-treated with Glycochenodeoxycholic Acid co-treated with Deoxycholic Acid co-treated with Chenodeoxycholic Acid co-treated with Glycodeoxycholic Acid co-treated with Glycocholic Acid] results in decreased expression of SPP2 mRNA (PMID 34589561)
- SULT1A1 protein results in increased sulfation of Triclosan (PMID 30776358)
- SULT1A3 protein results in increased sulfation of Triclosan (PMID 30776358)
- SULT1B1 protein results in increased sulfation of Triclosan (PMID 30776358)
- SULT1E1 protein results in increased sulfation of Triclosan (PMID 30776358)
- [Triclosan co-treated with Glycochenodeoxycholic Acid co-treated with Deoxycholic Acid co-treated with Chenodeoxycholic Acid co-treated with Glycodeoxycholic Acid co-treated with Glycocholic Acid] results in decreased expression of SULT1E1 mRNA (PMID 34589561)
- [Glycochenodeoxycholic Acid co-treated with Deoxycholic Acid co-treated with Chenodeoxycholic Acid co-treated with Glycodeoxycholic Acid co-treated with Glycocholic Acid co-treated with Triclosan] results in decreased expression of SULT2A1 mRNA (PMID 33819548)
- [Triclosan co-treated with Glycochenodeoxycholic Acid co-treated with Deoxycholic Acid co-treated with Chenodeoxycholic Acid co-treated with Glycodeoxycholic Acid co-treated with Glycocholic Acid] results in decreased expression of SULT2A1 mRNA (PMID 34589561)
- Triclosan binds to and results in increased activity of THRA protein (PMID 33049310)
- Triclosan binds to and results in increased activity of THRB protein (PMID 33049310)
- Triclosan inhibits the reaction [Triiodothyronine binds to THRB protein] (PMID 29409039)
- [Progesterone co-treated with Triclosan] results in decreased expression of TIMP2 mRNA (PMID 26604029)
- [Glycochenodeoxycholic Acid co-treated with Deoxycholic Acid co-treated with Chenodeoxycholic Acid co-treated with Glycodeoxycholic Acid co-treated with Glycocholic Acid co-treated with Triclosan] results in increased expression of TLR3 mRNA (PMID 33819548)
- [Triclosan co-treated with Cetylpyridinium] inhibits the reaction [TNF protein results in increased secretion of Dinoprostone] (PMID 16253096)
- Triclosan inhibits the reaction [TNF protein results in increased metabolism of Dinoprostone] (PMID 15642051)
- Triclosan inhibits the reaction [TNF protein results in increased secretion of Dinoprostone] (PMID 16253096)
- Triclosan inhibits the reaction [Lipopolysaccharides results in increased expression of TNFRSF11B mRNA] (PMID 20507366)
- [Glycochenodeoxycholic Acid co-treated with Deoxycholic Acid co-treated with Chenodeoxycholic Acid co-treated with Glycodeoxycholic Acid co-treated with Glycocholic Acid co-treated with Triclosan] results in increased expression of TNFRSF9 mRNA (PMID 33819548)
- Triclosan binds to and results in decreased activity of TPO protein (PMID 26865668)
- UGT1A4 protein results in increased glucuronidation of Triclosan (PMID 30776358)
- [Triclosan co-treated with Glycochenodeoxycholic Acid co-treated with Deoxycholic Acid co-treated with Chenodeoxycholic Acid co-treated with Glycodeoxycholic Acid co-treated with Glycocholic Acid] results in increased expression of XAF1 mRNA (PMID 34589561)

Effects on cell and tissue processes:
- Triclosan affects actin filament bundle assembly, in Hepatic Stellate Cells, Cell Line (PMID 31714634)
- Triclosan results in increased cardiac muscle cell contraction, in Induced Pluripotent Stem Cells, Myocytes, Cardiac, Cells, Cultured (PMID 28940058)
- Triclosan inhibits the reaction [[Chir 99021 co-treated with IWR-1 compound] results in increased cardiac muscle cell differentiation], in Embryo, Mammalian, Stem Cells (PMID 30510588)
- Triclosan results in increased cell death, in MCF-7 Cells (PMID 29427707)
- Triclosan results in increased cell death, in Prostate, Cell Line, Tumor (PMID 29427707)
- Triclosan results in increased cell migration, in Endometrium, Stromal Cells, Cells, Cultured (PMID 26604029)
- Fulvestrant inhibits the reaction [Triclosan results in increased cell population proliferation], in MCF-7 Cells (PMID 24684733)
- Triclosan results in decreased cell population proliferation, in Hep G2 Cells (PMID 25193434)
- Triclosan results in decreased cell population proliferation, in Keratinocytes, Cell Line (PMID 28478158)
- Triclosan results in increased cell population proliferation, in MCF-7 Cells (PMID 24684733, 24740835)
- Triclosan results in increased cell population proliferation, in Ovary, Cell Line, Tumor (PMID 24835555)
- Triclosan promotes the reaction [[ITGAV protein binds to VTN protein] which results in increased cell-substrate adhesion], in Human Umbilical Vein Endothelial Cells (PMID 34801682)
- Triclosan results in decreased cellular metabolic process, in Hepatocytes, Cell Line (PMID 33819548)
- Triclosan results in decreased cellular metabolic process, in Hepatocytes, Spheroids, Cellular (PMID 34681664)
- Triclosan results in decreased cellular metabolic process, in Hep G2 Cells (PMID 39778647)
- [Triclosan results in decreased cellular metabolic process] which results in decreased abundance of Adenosine Triphosphate, in Hepatocytes, Spheroids, Cellular (PMID 34681664)
- Triclosan affects cellular response to DNA damage stimulus, in Hepatic Stellate Cells, Cell Line (PMID 31714634)
- Triclosan results in increased cellular response to DNA damage stimulus, in Spleen, Lymphocytes, Cell Line (PMID 19591892)
- Triclosan results in increased cellular response to xenobiotic stimulus, in COS Cells (PMID 26921727)
- Triclosan affects DNA methylation on cytosine within a CG sequence, in Placenta (PMID 34523531)
- Triclosan results in increased DNA modification, in Hep G2 Cells (PMID 26970259)
- [Triclosan results in increased DNA modification] which results in increased abundance of 8-Hydroxy-2'-Deoxyguanosine, in Hep G2 Cells (PMID 26970259)
- Triclosan affects fatty acid metabolic process, in Mesenchymal Stem Cells, Cells, Cultured, Adipocytes (PMID 38048832)
- [Triclosan affects fatty acid metabolic process] which results in decreased export of Fatty Acids, in Mesenchymal Stem Cells, Cells, Cultured, Adipocytes, Extracellular Fluid (PMID 38048832)
- Triclosan affects glucose metabolic process, in Mesenchymal Stem Cells, Cells, Cultured, Adipocytes (PMID 38048832)
- [Triclosan affects glucose metabolic process] which results in increased metabolism of Glucose, in Adipocytes, Cells, Cultured (PMID 38048832)
- Triclosan results in decreased head development, in Head (PMID 26908126)
- Triclosan results in decreased head development, in Fetus, Head (PMID 25061923)
- Triclosan inhibits the reaction [[Chir 99021 co-treated with IWR-1 compound] results in increased heart contraction], in Embryo, Mammalian, Stem Cells (PMID 30510588)
- Triclosan inhibits the reaction [[Chir 99021 co-treated with IWR-1 compound] results in increased heart formation], in Embryo, Mammalian, Stem Cells (PMID 30510588)
- [Triclosan results in increased immunoglobulin production] which results in increased IgE immunoglobulin complex, circulating, in Serum (PMID 33654271)
- Triclosan affects lipid droplet formation, in Hepatic Stellate Cells, Cell Line (PMID 31714634)
- Triclosan results in increased lipid droplet formation, in Hep G2 Cells (PMID 39778647)
- Triclosan affects lipid metabolic process, in Mesenchymal Stem Cells, Cells, Cultured, Adipocytes (PMID 38048832)
- [Triclosan affects lipid metabolic process] which results in decreased abundance of Lipids, in Mesenchymal Stem Cells, Cells, Cultured, Adipocytes (PMID 38048832)
- Triclosan inhibits the reaction [Sorafenib results in increased negative regulation of cell population proliferation], in Liver, Hepatocytes, Cell Line, Tumor (PMID 29849464)
- Triclosan results in increased negative regulation of mitotic cell cycle, in Endometrium, Stromal Cells, Cells, Cultured (PMID 26604029)
- Triclosan affects phosphatidylcholine metabolic process, in Mesenchymal Stem Cells, Cells, Cultured, Adipocytes (PMID 38048832)
- [Triclosan affects phosphatidylcholine metabolic process] which results in decreased export of Phosphatidylcholines, in Mesenchymal Stem Cells, Cells, Cultured, Adipocytes (PMID 38048832)
- Triclosan results in increased positive regulation of cell death, in Induced Pluripotent Stem Cells, Myocytes, Cardiac, Cells, Cultured (PMID 28940058)
- Triclosan results in increased positive regulation of cell death, in Trophoblasts, Cells, Cultured (PMID 40434365)
- 3,3'-diindolylmethane inhibits the reaction [Triclosan results in increased positive regulation of cell migration], in MCF-7 Cells (PMID 28844962)
- Fulvestrant inhibits the reaction [Triclosan results in increased positive regulation of cell migration], in MCF-7 Cells (PMID 28844962)
- plerixafor inhibits the reaction [Triclosan results in increased positive regulation of cell migration], in MCF-7 Cells (PMID 28844962)
- Triclosan results in increased positive regulation of cell migration, in MCF-7 Cells (PMID 28844962)
- 3,3'-diindolylmethane inhibits the reaction [Triclosan results in increased positive regulation of cell population proliferation], in MCF-7 Cells (PMID 28844962)
- Fulvestrant inhibits the reaction [Triclosan results in increased positive regulation of cell population proliferation], in MCF-7 Cells (PMID 28844962)
- Triclosan results in increased positive regulation of cell population proliferation, in MCF-7 Cells (PMID 28844962)
- Triclosan results in increased positive regulation of cell population proliferation, in Liver, Hepatocytes, Cell Line, Tumor (PMID 29849464)
- Triclosan results in increased positive regulation of epithelial cell migration, in Breast (PMID 33171535)
- 3,3'-diindolylmethane inhibits the reaction [Triclosan results in increased positive regulation of epithelial to mesenchymal transition], in MCF-7 Cells, Heterografts (PMID 28844962)
- Fulvestrant inhibits the reaction [Triclosan results in increased positive regulation of epithelial to mesenchymal transition], in MCF-7 Cells (PMID 28844962)
- plerixafor inhibits the reaction [Triclosan results in increased positive regulation of epithelial to mesenchymal transition], in MCF-7 Cells (PMID 28844962)
- Triclosan results in increased positive regulation of epithelial to mesenchymal transition, in MCF-7 Cells, Heterografts (PMID 28844962)
- [Triclosan results in increased positive regulation of estradiol secretion] which results in increased secretion of Estriol, in Serum (PMID 30940137)
- Triclosan results in increased positive regulation of estrogen biosynthetic process, in Adrenal Cortex, Cell Line, Tumor (PMID 29501854)
- [Triclosan results in increased positive regulation of estrogen biosynthetic process] which results in increased secretion of Estradiol, in Adrenal Cortex, Cell Line, Tumor (PMID 29501854)
- Triclosan results in increased positive regulation of transcription from RNA polymerase II promoter involved in cellular response to chemical stimulus, in COS Cells (PMID 26921727)
- Triclosan affects regulation of blood pressure, in Cardiovascular System (PMID 30503318)
- Triclosan affects regulation of mitochondrial membrane potential, in Keratinocytes, Cell Line (PMID 28478158)
- Triclosan results in decreased renal system process, in Kidney (PMID 21147601)
- Triclosan results in decreased response to antineoplastic agent, in Liver, Hepatocytes, Cell Line, Tumor (PMID 29849464)
- Triclosan results in decreased response to antineoplastic agent, in Liver, Hepatocytes, Tumor Cells, Cultured (PMID 29849464)
- [Triclosan results in decreased response to antineoplastic agent] which results in decreased susceptibility to Sorafenib, in Liver, Hepatocytes, Cell Line, Tumor (PMID 29849464)
- [Triclosan results in decreased response to antineoplastic agent] which results in decreased susceptibility to Sorafenib, in Liver, Hepatocytes, Tumor Cells, Cultured (PMID 29849464)
- [[Endocrine Disruptors results in increased abundance of Triclosan] which affects response to oxidative stress] which affects the abundance of 8-epi-prostaglandin F2alpha, in Urine (PMID 34619205)
- [[Endocrine Disruptors results in increased abundance of Triclosan] which affects response to oxidative stress] which affects the abundance of 8-Hydroxy-2'-Deoxyguanosine, in Urine (PMID 34619205)
- Triclosan results in decreased spermatogenesis, in Spermatozoa (PMID 26901211)
- Triclosan results in decreased sperm motility, in Spermatozoa (PMID 26901211)
- [Phenols results in increased abundance of Triclosan] which results in increased thelarche, in Breast (PMID 26335517)
- [Triclosan results in decreased thyroid-stimulating hormone secretion] which results in decreased secretion of TSHB protein, in Blood (PMID 35964788)
- Triclosan affects wound healing, spreading of cells, in Hepatic Stellate Cells, Cell Line (PMID 31714634)
- Triclosan results in increased xenobiotic metabolic process, in Liver, Hepatocytes, Cell Line, Tumor (PMID 29849464)
- [Triclosan results in increased xenobiotic metabolic process] which results in increased metabolism of Sorafenib, in Liver, Hepatocytes, Cell Line, Tumor (PMID 29849464)
